Compound: Deoxylapachol
KEGG compound C10325

## Properties
- Formula: C15H14O2
- Exact mass: 226.0994
- Mol weight: 226.27

## Classification
- Phytochemical compounds > Others > Naphthoquinones > alpha-Naphthoquinones

## Cross-references
- CAS: 3568-90-9
- PubChem: 12511
- ChEBI: 4414
- KNApSAcK: C00002813
- J-GLOBAL: J156.701B
